iLB1027_lipid: Galactose metabolism
Organism: Phaeodactylum tricornutum CCAP 1055/1
1 reaction and 1 gene.

1. UDP-Glucose-Pyrophosphorylase/Phosphoglucomutase fusion protein
   D-Glucose 6-phosphate + H+ + UTP -> Diphosphate + UDPglucose  (cytosol)
   Genes: UGP/PGM